# Glycyrrhetaldehyde
KEGG compound C20511

Properties:
  Formula: C30H46O3
  Exact mass: 454.3447
  Mol weight: 454.6844

Reactions:
  30-Hydroxy-11-oxo-beta-amyrin + Oxygen + [Reduced NADPH---hemoprotein reductase] <=> Glycyrrhetaldehyde + [Oxidized NADPH---hemoprotein reductase] + 2 H2O (R10314, EC 1.14.14.115, 1.14.13.173)
  Glycyrrhetaldehyde + Oxygen + [Reduced NADPH---hemoprotein reductase] <=> Glycyrrhetinate + [Oxidized NADPH---hemoprotein reductase] + H2O (R10315, EC 1.14.14.115, 1.14.13.173)

Cross-references:
  PubChem: 172232260
